Olfr187 (MGI:MGI:3030021)
Organism: Mus musculus
Type: Gene Ontology causal activity model

Annotated activities:
- Or5h19 acts causally upstream of or within G protein-coupled receptor signaling pathway [PMID 14611657]
- Or5h19 acts causally upstream of or within sensory perception of smell [PMID 14611657]
- Or5h19 has olfactory receptor activity [PMID 14611657]
Other statements:
- Or5h19 (located in membrane) [PMID 14611657]